Curated chemical-gene interactions, Comparative Toxicogenomics Database
Organism: Mus musculus

The compound results in decreased expression of mRNA:
- Grik2 (PMID 19596362)

The compound results in decreased expression of protein:
- Grik2 (PMID 19596362)

Compound: oxcarbamazepine (MeSH C476610)
